Reaction: H2O + Phenylacetic acid <-> Acetate + Phenol (SABIO-RK)

Homo sapiens: arylesterase (EC 3.1.1.2).
  - H2O + Phenylacetic acid => Acetate + Phenol; rate law Michaelis-Menten; recombinant; pH 8; kcat 854 ± 105 s^-1, kcat/Km(Phenylacetic acid) 6.68e+05 ± 4e+04 M^-1 s^-1, Km(Phenylacetic acid) 0.0013 ± 0.0002 M, concentration(Ca2+) 0.001 M
Homo sapiens: arylesterase (EC 3.1.1.2), PON1 (P27169). Source: The histidine 115-histidine 134 dyad mediates the lactonase activity of mammalian serum paraoxonases (PMID 16407305).
  - H2O + Phenylacetic acid => Acetate + Phenol; cofactor Ca2+
  - H2O + Phenylacetic acid => Phenol + Acetate; cofactor Ca2+
  values for wildtype, pH 8.0: Km(Phenylacetic acid) 0.0013 M, kcat(Phenylacetic acid) 854 s^-1, kcat/Km(Phenylacetic acid) 6.68e+05 M^-1 s^-1
  values for mutant H115Q, pH 8.0: Km(Phenylacetic acid) 0.0081 M, kcat(Phenylacetic acid) 10.5 s^-1, kcat/Km(Phenylacetic acid) 1310 M^-1 s^-1
  values for mutant H134Q, pH 8.0: Km(Phenylacetic acid) 0.0036 M, kcat(Phenylacetic acid) 185 s^-1, kcat/Km(Phenylacetic acid) 5.09e+04 M^-1 s^-1
  values for mutant H115Q/H134Q, pH 8.0: Km(Phenylacetic acid) 0.0097 M, kcat(Phenylacetic acid) 7.4 s^-1, kcat/Km(Phenylacetic acid) 773 M^-1 s^-1
Lactobacillus casei: carboxylesterase (EC 3.1.1.1).
  - H2O + Phenylacetic acid => Acetate + Phenol; recombinant; pH 5.5, 25 °C; concentration(unknown compound) 0.00017 to 0.0022 mg/ml, Vmax 9.5e-05 mol s^-1 g^-1, concentration(Phenylacetic acid) 0.001 to 0.3 M, Vmax/Km(Phenylacetic acid) 0.1017 l g^-1 s^-1, Km(Phenylacetic acid) 0.00093 M
Lactobacillus casei: arylesterase (EC 3.1.1.2), Q7WZT5. Source: Nucleotide sequencing, purification, and biochemical properties of an arylesterase from Lactobacillus casei LILA (PMID 12939078).
  - Phenylacetic acid + H2O => Phenol + Acetate; recombinant; pH 7.5, 35 °C; concentration(unknown compound) 6.4e-05 to 0.003 mg/ml, concentration(Phenylacetic acid) 0.001 to 0.3 M, Km(Phenylacetic acid) 0.016 M, Vmax 0.01067 mol s^-1 g^-1, Vmax/Km(Phenylacetic acid) 0.6667 l g^-1 s^-1
Lactobacillus helveticus: arylesterase (EC 3.1.1.2), estA (Q9LAH7). Source: Nucleotide sequencing, purification, and biochemical properties of an arylesterase from Lactobacillus casei LILA (PMID 12939078).
  - H2O + Phenylacetic acid => Phenol + Acetate; recombinant; pH 7.5, 30 °C; Vmax/Km(Phenylacetic acid) 0.8 l g^-1 s^-1, Km(Phenylacetic acid) 0.0066 M, Vmax 0.005333 mol s^-1 g^-1, concentration(Phenylacetic acid) 0.001 to 0.3 M, concentration(unknown compound) 6.4e-05 to 0.003 mg/ml
Lactococcus lactis subsp. cremoris: carboxylesterase (EC 3.1.1.1).
  - H2O + Phenylacetic acid => Acetate + Phenol; recombinant; pH 7.5, 30 °C; Km(Phenylacetic acid) 0.035 M, Vmax 0.00025 mol s^-1 g^-1, concentration(unknown compound) 0.00017 to 0.0022 mg/ml, concentration(Phenylacetic acid) 0.001 to 0.3 M, Vmax/Km(Phenylacetic acid) 0.007167 l g^-1 s^-1